Regulon: mdxR regulon
Organism: Bacillus subtilis 168
Source: SubtiWiki
transcriptional activator (LacI family)
Regulator gene: transcriptional activator of the maltodextrin operon (LacI family)
Function: regulation of starch and maltodextrin utilization
Locus: BSU_34630

Activated targets (9):
Operon mdxR-yvdF-mdxE-mdxF-mdxG-yvdJ-yvdK-malL-pgcM
  - mdxR (BSU_34630), transcriptional activator (LacI family)
  - yvdF (BSU_34620), glucan 1,4-alpha-maltohydrolase, neopullulanase, maltogenic amylase
  - mdxE (BSU_34610), maltodextrin ABC transporter, binding protein
  - mdxF (BSU_34600), maltodextrin ABC transporter, permease
  - mdxG (BSU_34590), maltodextrin ABC transporter, permease
  - yvdJ (BSU_34580), unknown
  - yvdK (BSU_34570), maltose phosphorylase
  - malL (BSU_34560), alpha-glucosidase
  - pgcM (BSU_34550), beta-phosphoglucomutase(EC 5.4.2.6 and EC 2.7.1.41)
